MNXR183115: reaction in the MetaNetX namespace

Reaction: D-mannose (MNXM1364107) = (Man)1(*)2 (MNXM731703) + H2O (WATER)
Not balanced or not checked.
Compounds:
- D-mannose (MNXM1364107; chebi:4208), C6H12O6, charge 0, SMILES OC[C@H]1OC(O)[C@@H](O)[C@@H](O)[C@@H]1O
- (Man)1(*)2 (MNXM731703; seedM:cpd21672)
- H2O (WATER; mnx:WATER), H2O, charge 0, SMILES [H]O[H]

The same reaction in each source database:
- ModelSEED rxn39651: H2O + (Man)1(*)2 = D-Mannose
